Pathway figure: Pathophysiology of transfusion-related acute lung injury (TRALI)
Paper: Transfusion-related acute lung injury (TRALI). Fahd A. Kuriri, et al. Saudi Med J. 2025 Aug;46(8). PMC12392415, F1

Caption: - Pathophysiology of transfusion-related acute lung injury (TRALI). The illustration emphasizes the mechanisms of TRALI involving immune and non-immune systems. The immune pathway in-volves antibodies in donor leukocytes that stimulate a process involving neutrophil activation followed by ROS (“reactive oxygen species”) release and complement activation, leading to endo-thelial damage and capillary leakage. The non-immune pathway includes bioactive lipids and cytokines stored in blood products, priming neutrophils ahead of inflammation process escalation. These two paths ultimately reach the alveolar–capillary barrier, resulting in acute lung injury or pulmonary edema, as well as acute respiratory distress syndrome. Newly proposed mechanisms (like NETosis [“neutrophil extracellular trap formation”] and cytokine storms) and interactions between donors and recipients are considered major contributors to triggering TRALI
